# DLK1
Organism: Homo sapiens
Protein name: Protein delta homolog 1

Receptors in cell-cell communication lists:
NOTCH1 (Neurogenic locus notch homolog protein 1): listed by Baccin 2019 (via LIANA), CellChatDB (via LIANA), CellChatDB v2, CellPhoneDB (via LIANA), CellPhoneDB v5, CellTalkDB, Cellinker (via LIANA), ConnectomeDB2025, EMBRACE (via LIANA), ICELLNET v2, LIANA consensus, LRdb, NicheNet v1, NicheNet v2, OmniPath ligrecextra, Pavlicev 2017, Ramilowski 2015, connectomeDB2020, iTALK; NOTCH signalling; cell-cell contact; Signaling by Notch; ligand-receptor; Notch pathway; plasma membrane; secreted ligand; inferred from the human pair; literature supported; inhibition; PMID 22353464, 16921404, 21419176
NOTCH3 (Neurogenic locus notch homolog protein 3): listed by CellChatDB (via LIANA), CellChatDB v2, CellPhoneDB (via LIANA), CellPhoneDB v5, CellTalkDB, Cellinker (via LIANA), EMBRACE (via LIANA), ICELLNET v2, LIANA consensus, LRdb, NicheNet v1, NicheNet v2, OmniPath ligrecextra, Pavlicev 2017, Ramilowski 2015, connectomeDB2020, iTALK; NOTCH signalling; cell-cell contact; Signaling by Notch; ligand-receptor; Notch pathway; plasma membrane; secreted ligand; putative; PMID 22353464
NOTCH2 (Neurogenic locus notch homolog protein 2): listed by CellChatDB (via LIANA), CellChatDB v2, CellPhoneDB (via LIANA), CellPhoneDB v5, CellTalkDB, Cellinker (via LIANA), ICELLNET v2, LIANA consensus, LRdb, NicheNet v1, NicheNet v2, OmniPath ligrecextra, Pavlicev 2017, Ramilowski 2015, connectomeDB2020, iTALK; NOTCH signalling; cell-cell contact; Signaling by Notch; ligand-receptor; Notch pathway; plasma membrane; secreted ligand; putative; PMID 22353464
NOTCH4 (Neurogenic locus notch homolog protein 4): listed by CellChatDB (via LIANA), CellChatDB v2, CellPhoneDB (via LIANA), CellPhoneDB v5, Cellinker (via LIANA), EMBRACE (via LIANA), ICELLNET v2, LIANA consensus, LRdb, NicheNet v1, NicheNet v2, OmniPath ligrecextra, Pavlicev 2017, Ramilowski 2015, connectomeDB2020, iTALK; NOTCH signalling; cell-cell contact; Signaling by Notch; ligand-receptor; Notch pathway; plasma membrane; secreted ligand; putative; PMID 22353464
ACVR2B (Activin receptor type-2B): listed by NicheNet v1, NicheNet v2; predicted
ERBB4 (Receptor tyrosine-protein kinase erbB-4): listed by NicheNet v2
FGFR1 (Fibroblast growth factor receptor 1): listed by NicheNet v1; predicted
OCLN (Occludin): listed by NicheNet v1; predicted
TFRC (Transferrin receptor protein 1): listed by NicheNet v1; predicted